MNXR176584: RXN-13068.c

Reaction: 2 2,3,6-Trihydroxypyridine = Blue pigment
Not balanced or not checked.
Compounds:
- 2,3,6-Trihydroxypyridine (MNXM1364774; seedM:cpd02185), C5H5NO3, charge 0, SMILES O=C1CC=C(O)C(=O)N1
- Blue pigment (MNXM1372590; seedM:cpd14873), C10H6N2O6, charge 0, SMILES O=C1C/C(=C2/CC(=O)C(=O)NC2=O)C(=O)NC1=O

The same reaction in each source database:
- ModelSEED rxn23356 (RXN-13068.c): 2 2,3,6-Trihydroxypyridine = 6 H+ + Blue pigment
